PPP1R12A (protein phosphatase 1 regulatory subunit 12A)
Gallus gallus, PhosphoSitePlus regulatory sites

Protein type: Motility/polarity/chemotaxis; PHOSPHATASE; Protein phosphatase, regulatory subunit
UniProt: Q90623

Modified sites with a known effect (1):
- T695 phosphorylation: ARQSRRStQGVTLTD | function: enzymatic activity, inhibited | PMID 12030846
